non-hemolytic enterotoxin B/C
KEGG ortholog K11034
Symbol: nheBC

## Pathways
- Quorum sensing (map02024)

## Functional classification
- KEGG Orthology (KO) > Brite Hierarchies > Protein families: signaling and cellular processes > Bacterial toxins
- Bacterial toxins > Type II toxins: Membrane damaging toxins > Pore-forming toxins, Other

## References
- Fagerlund A et al. Bacillus cereus Nhe is a pore-forming toxin with structural and functional properties similar to the ClyA (HlyE, SheA) family of haemolysins, able to induce osmotic lysis in epithelia. Microbiology 154:693-704 (2008) doi:10.1099/mic.0.2007/014134-0
- Zigha A et al. Anaerobic cells of Bacillus cereus F4430/73 respond to low oxidoreduction potential by metabolic readjustments and activation of enterotoxin expression. Arch Microbiol 185:222-33 (2006) doi:10.1007/s00203-006-0090-z
